YAP1 regulon (part 10 of 10)
Saccharomyces cerevisiae S288c, YEASTRACT+

Systematic name: YML007W
Product: DNA-binding transcription factor YAP1
Targets: 6380 genes: 751 with DNA binding evidence, 6356 with expression evidence, 727 with both
Sign: positive means that the factor raises the gene's expression

HTC1, VPS28, CWC27, MFM1, GRX5, PDR12, SUR1, LGE1, LEE1, KTR6, OAZ1, MNN9, DIG1, CAM1, ELC1, SSN3, MRX11, ISM1, PMA2, YFS1, SVL3, SUV3, ERG10, SKS1, RMI1,
RAD1, ULP1, VTC3, CTF19, IRC15, SWI1, HST2, CIP1, MRPS16, RRP12, RET3, RQC2, TFC8, NCR1, LSP1, ULA1, SNF8, HAT1, CIT3, YPR003C, AIM45, HAL1, ICL2, HAA1, SUT2,
RPA135, MRX21, CMR3, YPR015C, DSS4, RLF2, MCM4, ATP20, AGC1, SDD4, EAF3, YME1, CCL1, ATH1, YOP1, APL4, NTO1, HTS1, ARP7, GLN1, VMA13, ERV2, TIP41, TIF5, PUF2,
THP3, MSF1, TAH18, ATG11, NHP6A, YPR053C, SEC8, TFB4, BRR1, YMC1, ARO7, JID1, YPR063C, ROX1, UBA3, ISA2, HOS1, MED1, YPR071W, NOT5, LTP1, TKL1, OPY2, MRL1, GRS2,
MDM36, YPR084W, ASA1, SUA7, VPS69, SRP54, YPR089W, YPR090W, NVJ2, ASR1, RDS3, SYT1, LEC1, TMH18, YPR099C, MRPL51, SNT309, RPL11A, PRE2, FHL1, COG4, YTH1, RPN7, GLD1, RPC40,
DBF20, MRD1, PIS1, RGC1, HOB2, CLB2, CLB5, THI22, AXL1, YLH47, YPR127W, ANT1, SCD6, NAT3, RPS23B, MSS18, CTF4, RRP9, MEP3, LOA1, TAZ1, KAR3, ASN1, YPR147C, YPR148C,
NCE102, URN1, MAY24, PIN3, NCA2, TPO3, TDA6, CUR1, KRE6, GPH1, ORC4, TIF3, MMS1, RHO1, MET16, NUT2, JIP5, YPR172W, VPS4, CSA1, DPB2, BET2, PRP4, AOS1, SEC23,
DPM1, GDB1, ATG13, PZF1, MLC2, RPC82, QCR2, HPA2, OPT2, YPR196W, SGE1, ARR1, ARR2, YPR202W, YPR203W, Q0010, COX1, AI1, AI2, AI3, AI4, AI5_ALPHA, AI5_BETA, ATP8, COB,
OLI1, SCEI, COX2, COX3, Q0297, GDH3, BDH2, BDH1, CNE1, GPB2, PEX22, ACS1, OAF1, AIM2, GEM1, BOL3, ERV46, CDC24, FUN12, MTW1, FUN19, GIP4, SNC1, MYO4, FRT2,
SAW1, DRS2, LTE1, CCR4, ATS1, FUN30, PSK1, TPD3, NTG1, SYN8, DEP1, SWC3, MDM10, SPO7, FUN14, ERP2, SSA1, VPS8, TFC3, NUP60, ERP1, SWD1, RFA1, SEN34, KIN3,
CDC15, PAU7, DFP1, UIP3, KTD1, DFP2, YAR030C, PRM9, MST28, YAT1, OSH1, YAR053W, YAR060C, YAR061W, IMD1, YBL113C, YBL112C, YBL111C, SRO77, PKC1, SEA4, RTG3, SFT2, ECM21, ATP1,
BRN1, MRX3, SCS22, MAP2, MRP21, AVT5, TEL1, RPL23A, HOI1, BOI1, CDC27, ALG3, PET112, NUP170, ATG8, SSA3, AAR2, AST1, UBP13, PRX1, SKT5, YEL1, SHP1, PTC3, YBL055C,
SAS3, PIN4, SEC17, MOH1, RRT1, EDE1, PSY4, COR1, ECM13, FUI1, PRE7, ERD2, MRPL16, APL3, YBL036C, STU1, RIB1, HEK2, SHE1, YBL029C-A, YBL029W, RRN10, NCL1, MCM2, PIM1,
HAP3, RFT1, APN2, PEP1, ACH1, FMT1, SCT1, LAA2, ALK2, HIR1, PDR3, UTP20, HTA2, ECM15, NTH2, COQ1, RCR1, UGA2, DSF2, IPP1, YBR012C, YBR013C, GRX7, MNN2, CPP1,
KAP104, GAL1, POA1, SCO2, OLA1, ETR1, YBR027C, YPK3, CDS1, EDS1, PDX3, CSG2, SCO1, CHS2, ATP3, FAT1, CST26, QDR3, TCM62, GIP1, ZTA1, FMP23, REB1, RFS1, YBR053C,
YRO2, PRP6, MRX18, MUM2, UBP14, TSC3, AKL1, TRM7, YBR062C, CNM1, ECM2, BAP2, ALG14, YBR071W, HSP26, RDH54, PFF1, YBR075W, SLM4, ECM33, SEC18, SPT7, UBC4, TEC1, AAC3,
YBR085C-A, IST2, RFC5, POL30, KHA1, TOK1, SRS2, GWT1, ARG3, TRL1, EXO70, ALY2, IML2, ARP4, SCP160, PRY1, NET1, SMC3, JEM1, PSF2, ARG2, YJL070C, YJL068C, MPM1, DLS1,
NUP82, BNA3, BIT61, IKS1, ZAP1, LOG1, TIM54, PEP8, TDH1, IRC8, MTR4, UBX6, AIM22, SDH9, GYP6, MHP1, NSP1, NUP192, IRC18, SNX4, TAD2, KAR2, BET4, MAD2, NFT1,
YKR104W, SDC25, CSH1, LYS20, YEL076C, YEL076C-A, YER053C-A, YIL082W-A, LYS21, GIP2, HXT12, AAP1, YCL022C, YIL082W

Microarray analysis - WT vs TF Deletion (indirect evidence; Kelley 2009, PMID 19503593). Strain BY4741. Condition: Single colony overnight growth in 10 mL of YPD at 30°C resuspended in 100 mL of YPD media at an OD600 of 0.1 and placed in an orbital shaker at 30°C. Yeast cells grown to OD600 0.6 and treated with 0.1 mM H2O2 for 45 minutes. Transcription factor gene deletion. Genes positively regulated (47):
YSY6, DAD3, PAF1, HMLALPHA2, RBP95, MATALPHA2, HMRA2, HMRA1, RUB1, DAD4, HPT1, CWC21, ANP1, PET122, RPL29, ADE57, CGR1, PXR1, CRP1, AIM20, RRT14, FAF1, RPL39, NNF1, YKL225W,
ASH1, EBP2, PIR1, SRP21, RRP14, YLL059C, COX17, FYV7, ACE2, YLR363W-A, TAF8, YOX1, MOT3, RPL15B, CLN1, ATM1, YNL028W, ATP19, YOR342C, YAR1, TOM5, YHC3

Microarray analysis - WT vs TF Deletion (indirect evidence; Kelley 2009, PMID 19503593). Strain BY4741. Condition: Single colony overnight growth in 10 mL of YPD at 30°C resuspended in 100 mL of YPD media at an OD600 of 0.1 and placed in an orbital shaker at 30°C. Transcription factor gene deletion. Genes positively regulated (37):
GPX2, PHO89, HMLALPHA2, MATALPHA2, HMRA2, HMRA1, YDL196W, DAD4, SBH2, SMX2, ADE57, CGR1, TRX2, PXR1, CUP1-1, CUP1-2, CRP1, AIM20, FAF1, SRP21, RRP14, TOA2, COX17, YMR013W-A, PAI3,
CLN1, ATM1, YNL028W, GRE2, RPB11, YOR053W, RRP15, SMX3, YBL081W, YBL053W, YHC3, HCA4

Microarray analysis - WT vs TF Deletion (indirect evidence; Reimand 2010, PMID 20385592). Strain BY4741; S288C; R1158. Condition: Standard YPD conditions Dataset ewxtracted from The Longhorn Array Database (LAD). Transcription factor gene deletion. Genes positively regulated (73):
YSA1, YBR134W, GPX2, SAT4, YCR049C, ARE1, YCR050C, AAD3, FMP45, YDL038C, SNQ2, YCF1, EKI1, TRR1, TRP4, PAU10, HVG1, OXA1, TMT1, YFL068W, YFL067W, YGR176W, TRX2, ZPR1, PAU12,
YRF1-3, YHL050C, INM1, ERG7, YCK1, YHR219W, PAU14, GSH1, CAL4, SOD1, YJR162C, JEN1, OAC1, UFD4, ICT1, YLR108C, AHP1, YRF1-4, ATR1, TSA1, MSN2, CCS1, DDR48, YMR173W-A, DSK2,
FCP1, YRF1-6, YNL134C, PAU6, AAD15, GRE2, YOL150C, MCH4, RTG1, WHI2, YOR225W, ISU2, YRF1-7, GLR1, GCR1, RGL1, PDR12, SWI1, ROX1, YAR062W, PRX1, PIN4, HSP26

Microarray analysis - WT vs TF Deletion (indirect evidence; Reimand 2010, PMID 20385592). Strain BY4741; S288C; R1158. Condition: Standard YPD conditions Dataset ewxtracted from The Longhorn Array Database (LAD). Transcription factor gene deletion. Genes negatively regulated (42):
YET3, PST1, SUR2, PHO8, KRE29, ERG28, RGI1, ZRT1, UGA1, TIR3, RNR2, CWP1, LAC1, UBI4, ASP3-1, ASP3-2, ASP3-3, ASP3-4, TFS1, ATG33, COX8, GMC2, NDI1, HUG1, YMR007W,
MSS1, RCH1, YPK2, PGM2, SPG5, GAD1, NNR1, CYB5, AQR1, YNR066C, GAS4, RRI2, MCH5, DAP1, CQD1, YPL088W, AAC3

Microarray analysis - wt vs TF mutant (indirect evidence; Ouyang 2011, PMID 20971184). Strain S288c. Condition: acrolein. Genes negatively regulated (192):
TKL2, PEX32, YBR197C, DUT1, MRPL37, MIC10, YCL001W-B, MPH2, HBT1, GLE1, PCL9, RGT2, IWR1, MSS2, YDL086W, STP4, AFR1, ILT1, UBC13, HST4, COX20, FMN1, TLD1, MGP12, TFC6,
CTS2, BCS1, ARH1, RGA2, DFM1, IZH1, STL1, ANP1, FAA2, YER034W, YER039C-A, ICL1, PTP3, YER158C, BUR6, RPH1, SNO3, STE2, DSD1, TOS3, MRM2, PCL10, MMS2, KXD1, RIM8,
ERP6, DPC29, IMO32, TWF1, VPS62, TOS2, BNS1, SOL4, COS8, ARN2, DFP4, YHR033W, PIH1, PPE1, NDT80, ARP1, PTH1, CRG1, CSS1, SMU2, AXL2, CSM2, ATG45, YPS6, YJL193W,
GON7, FAR1, PRM10, YJL107C, GSM1, OPI3, MIR1, TDA4, PIR1, HAP4, CUE2, MSN4, OAR1, MDM35, MRP17, MEH1, HEL1, IRS4, SFI1, LOT6, EMA19, GEP5, YLR126C, USB1, RNH203,
TAG1, IDP2, NEJ1, PIG1, ECI1, EXG1, SPH1, LUG1, ATG33, LSM3, SEC39, GAB1, PHO84, GTR1, ATP18, TAF11, MIN4, PEX12, FET3, MOT3, CTF18, GAT2, NDE1, YMR187C, CUE1,
BXI1, YPT11, WSC2, SPS18, RHO5, MRPL22, YNL146W, MPF1, ESBP6, NIS1, IDH1, YNL034W, CPR8, MRPS12, BIO3, HAL9, DDR2, NGL1, TOS7, TOP1, AUS1, CYC2, RTS2, BUD21, SFL1,
PNS1, TMA16, FSF1, COT1, SNC2, YOR342C, FRE5, YOR389W, YPL278C, YPL277C, CHP1, GRE1, FLC1, NIP100, COX11, MOT1, YPL077C, GPI2, SKS1, RMI1, IRC15, PDH1, SUT2, YPR027C, HPA2,
DEP1, MST28, KTI11, IAI11, PET9, GAL1, YER175W-A, YFL041W-A, YGL007C-A, YGL188C-A, LSO2, YLR154W-E, YLR154W-F, YLR312C-B, AMK1, COA2, YAL063C-A

Microarray analysis - wt vs TF mutant (indirect evidence; Ouyang 2011, PMID 20971184). Strain S288c. Condition: N-Ethylmaleimide. Genes negatively regulated (192):
TKL2, PEX32, YBR197C, DUT1, MRPL37, MIC10, YCL001W-B, MPH2, HBT1, GLE1, PCL9, RGT2, IWR1, MSS2, YDL086W, STP4, AFR1, ILT1, UBC13, HST4, COX20, FMN1, TLD1, MGP12, TFC6,
CTS2, BCS1, ARH1, RGA2, DFM1, IZH1, STL1, ANP1, FAA2, YER034W, YER039C-A, ICL1, PTP3, YER158C, BUR6, RPH1, SNO3, STE2, DSD1, TOS3, MRM2, PCL10, MMS2, KXD1, RIM8,
ERP6, DPC29, IMO32, TWF1, VPS62, TOS2, BNS1, SOL4, COS8, ARN2, DFP4, YHR033W, PIH1, PPE1, NDT80, ARP1, PTH1, CRG1, CSS1, SMU2, AXL2, CSM2, ATG45, YPS6, YJL193W,
GON7, FAR1, PRM10, YJL107C, GSM1, OPI3, MIR1, TDA4, PIR1, HAP4, CUE2, MSN4, OAR1, MDM35, MRP17, MEH1, HEL1, IRS4, SFI1, LOT6, EMA19, GEP5, YLR126C, USB1, RNH203,
TAG1, IDP2, NEJ1, PIG1, ECI1, EXG1, SPH1, LUG1, ATG33, LSM3, SEC39, GAB1, PHO84, GTR1, ATP18, TAF11, MIN4, PEX12, FET3, MOT3, CTF18, GAT2, NDE1, YMR187C, CUE1,
BXI1, YPT11, WSC2, SPS18, RHO5, MRPL22, YNL146W, MPF1, ESBP6, NIS1, IDH1, YNL034W, CPR8, MRPS12, BIO3, HAL9, DDR2, NGL1, TOS7, TOP1, AUS1, CYC2, RTS2, BUD21, SFL1,
PNS1, TMA16, FSF1, COT1, SNC2, YOR342C, FRE5, YOR389W, YPL278C, YPL277C, CHP1, GRE1, FLC1, NIP100, COX11, MOT1, YPL077C, GPI2, SKS1, RMI1, IRC15, PDH1, SUT2, YPR027C, HPA2,
DEP1, MST28, KTI11, IAI11, PET9, GAL1, YER175W-A, YFL041W-A, YGL007C-A, YGL188C-A, LSO2, YLR154W-E, YLR154W-F, YLR312C-B, AMK1, COA2, YAL063C-A

Microarray analysis - wt vs TF mutant (indirect evidence; Ouyang 2011, PMID 20971184). Strain S288c. Condition: acrolein. Genes positively regulated (138):
EHT1, MET8, POP4, DUG2, SPB1, SRO9, GFD2, RBP95, FAP7, SAS10, NOP14, BDF2, SYO1, CDC7, YDR042C, STB3, SIR4, MET32, BCP1, MOR1, XRS2, SYF1, PUF6, URC2, RMD6,
POL5, FRD1, NPP2, MRX1, KAP123, EMP65, PUG1, AGP3, BUD27, OSW7, STR3, DBP3, CWH41, GSC2, PPT1, ENP2, GTO1, PTI1, NSR1, TIF4631, YPP1, SER2, YHB1, PXR1, ZUO1,
BCD1, KIC1, ORC6, SKG6, NMD3, RIX1, DPH1, BMT5, UTP25, MET30, MET28, DAL81, LAA1, ACO2, MRX12, NUP85, YMR1, NMD5, ANR2, MAE1, URB1, MRT4, TRM2, TRZ1, PCK1,
SIR1, MHT1, LDB18, RIX7, NOC3, RGR1, RFU1, REA1, PWP1, DBP9, CDC25, AFG2, DUS3, LEU3, YML082W, YMR013W-A, ERB1, MLH1, LIP1, MET2, NCS2, GCD10, NOP2, URK1, ARE2,
ZNG1, BRE5, COS10, NOP8, BSC6, RIB2, NOB1, TGL5, AFI1, PUS7, TRE2, CDC31, YTM1, NOP58, MRS2, TEA1, KEL3, BMS1, NOP4, RRP12, RPC40, MRD1, MET16, JIP5, FLO1,
UTP20, REB1, ORC2, TAT1, NET1, SMC3, PEP8, HCA4, YKR104W, IMP21, YLL066W-B, YLR466C-B, YOR161C-C

Microarray analysis - wt vs TF mutant (indirect evidence; Ouyang 2011, PMID 20971184). Strain S288c. Condition: N-Ethylmaleimide. Genes positively regulated (138):
EHT1, MET8, POP4, DUG2, SPB1, SRO9, GFD2, RBP95, FAP7, SAS10, NOP14, BDF2, SYO1, CDC7, YDR042C, STB3, SIR4, MET32, BCP1, MOR1, XRS2, SYF1, PUF6, URC2, RMD6,
POL5, FRD1, NPP2, MRX1, KAP123, EMP65, PUG1, AGP3, BUD27, OSW7, STR3, DBP3, CWH41, GSC2, PPT1, ENP2, GTO1, PTI1, NSR1, TIF4631, YPP1, SER2, YHB1, PXR1, ZUO1,
BCD1, KIC1, ORC6, SKG6, NMD3, RIX1, DPH1, BMT5, UTP25, MET30, MET28, DAL81, LAA1, ACO2, MRX12, NUP85, YMR1, NMD5, ANR2, MAE1, URB1, MRT4, TRM2, TRZ1, PCK1,
SIR1, MHT1, LDB18, RIX7, NOC3, RGR1, RFU1, REA1, PWP1, DBP9, CDC25, AFG2, DUS3, LEU3, YML082W, YMR013W-A, ERB1, MLH1, LIP1, MET2, NCS2, GCD10, NOP2, URK1, ARE2,
ZNG1, BRE5, COS10, NOP8, BSC6, RIB2, NOB1, TGL5, AFI1, PUS7, TRE2, CDC31, YTM1, NOP58, MRS2, TEA1, KEL3, BMS1, NOP4, RRP12, RPC40, MRD1, MET16, JIP5, FLO1,
UTP20, REB1, ORC2, TAT1, NET1, SMC3, PEP8, HCA4, YKR104W, IMP21, YLL066W-B, YLR466C-B, YOR161C-C

Microarray analysis - wt vs TF mutant (indirect evidence; Ouyang 2011, PMID 20971184). Strain S288c. Condition: H2O2 treatment. Genes negatively regulated (35):
YBR284W, SUL1, SRD1, SRB8, YDL177C, NSE4, HPR1, NVJ3, UPC2, ESF1, CIN8, HEM14, MND1, ROG1, LIN1, SPC97, AIM20, RCN1, SIR3, NGL3, SAP30, DIA1, JJJ1, NDJ1, AVO1,
IRC10, YOR385W, MRX11, FRT2, ZAP1, YDR182W-A, YDR246W-A, YGR109W-A, YOR072W-B, YJL047C-A

Microarray analysis - wt vs TF mutant (indirect evidence; Ouyang 2011, PMID 20971184). Strain S288c. Condition: H2O2 treatment. Genes positively regulated (46):
CTP1, MRX19, KNH1, CTA1, CCC2, SIT1, YEF1, FTR1, PET122, SNZ3, DAK2, PHO4, RCK1, MIG1, CTT1, MGA1, ARN1, VMR1, MSR1, STB5, POT1, POG1, YJL218W, NCA3, TES1,
YJU2, SHH4, UPS2, HMX1, CDC123, AIM33, GTO3, GOR1, ALP1, YNL234W, GSH2, CIN5, LPX1, ECM3, YOR338W, SMK1, ECM13, YER053C-A, YHR007C-A, LSO1, YLR157W-C

Microarray analysis - WT vs TF Deletion (indirect evidence; Pimentel 2014, PMID 24486411). Strain BY4742. Condition: Early log-phase cultures exposed to 2 mM of CoSO4 for 1 h. Yeast strains were grown in synthetic media (SC: 0.67% ammonium sulfate-yeast nitrogen base without amino acids [Difco], 2% glucose, supplemented with the appropriate selective amino acids) or SC lacking specific requirements (SD). Genes positively regulated (195):
NHP6B, EHT1, GPX2, MAL31, FUS1, HBN1, RHB1, YCR102C, YDL124W, SRP14, COX9, KNH1, MRP10, RPN4, PAA1, HTB1, PRP28, TLD1, MTH1, PHM6, OMS1, TRR1, PDR15, RAD30, TSA2,
ITR1, SAM2, GRX2, YDR514C, HSP31, PAD1, YEL074W, YEL073C, YEL067C, CHO1, VHR2, SNO3, SNZ3, SAD1, CMK1, YGL258W-A, TAD1, SKI8, ROK1, PCL10, MLC1, MF(ALPHA)2, YGL039W, YGR011W, MRPL25,
YGR079W, MRP13, YGR122W, PEX4, NSR1, QCR9, SNG1, TRX2, RTA1, TOS2, AMA1, BIO2, SOD2, HTD2, HXT5, CTM1, UBA4, SPS100, LIN1, ROF1, YHR210C, YVH1, ATP12, INO1, GZF3,
GSH1, LSB6, YJL012C-A, RPA12, JJJ3, SOD1, ADO1, IBA57, YJR128W, SOR1, FAT3, ASH1, YKL162C-A, MRPL31, PRR1, ABF1, SLD2, UTP11, CYT2, SRX1, MPE1, ELM1, MEH1, DBP7, MRS4,
ECM4, MRPL20, GTT2, TRX1, BUD28, MIM2, YLR108C, AHP1, YLR112W, ASP3-1, ASP3-2, ASP3-3, SHH4, UPS2, PEX13, COA4, VPS63, ECI1, CTS1, CIS1, SST2, YLR460C, YML131W, PHO84, NAB6,
ATR1, AIM33, TSA1, YAP1, YMR090W, YMR135W-A, MRPS8, DDR48, YMR173W-A, RTP1, YMR265C, GPI12, YNL338W, SNO2, TOS6, ALP1, YNL266W, PDR16, CHS1, PSD1, YNL134C, DBP2, GCD10, YIP3, PBI2,
ATP23, DBP6, AGA1, AAD15, GRE2, GSH2, IZH2, RSB1, MRPL23, PDR5, IES4, PEX27, STE4, ISU2, DFR1, YOR289W, BIL1, SPS4, YOR318C, TFB6, GDH1, FIT3, ATP15, CIN2, EEB1,
NOG1, SUR1, CAM1, VTC3, YPR053C, ROX1, ISA2, HOS1, MRP2, OPT2, YBL109W, ATP1, YBL071C, PRX1, RIB1, ATP3, FMP23, ALY2, UBX6, YGR109W-B

Microarray analysis - WT vs TF Deletion (indirect evidence; Pimentel 2014, PMID 24486411). Strain BY4742. Condition: Yeast strains were grown in synthetic media (SC: 0.67% ammonium sulfate-yeast nitrogen base without amino acids [Difco], 2% glucose, supplemented with the appropriate selective amino acids) or SC lacking specific requirements (SD). Early log-phase cultures. Genes negatively regulated (214):
PHO3, CYC8, PGI1, PYC2, AAG1, APE3, APA1, ACL1, THR4, KIN82, SHS1, SEC31, RPC53, UBP1, NUP84, RPL13A, DBP10, FAL1, HEM13, RLI1, DOP1, SWI5, EKI1, SCC2, ATC1,
VPS64, MSS4, CIA1, SRP101, SUR2, PRO1, TFB1, HIM1, EFT2, RPT3, SIZ1, SSN2, YDR476C, VPS72, RBA50, FDC1, FRD1, NUG1, HEM14, GCD11, SAH1, ACA1, TPA1, PTP3, UTP7,
DOT6, TSC11, MAG1, FTR1, GCN20, ATG18, ZRT1, ADE57, ROK1, ROG1, NSA1, LSG1, SCY1, SDS23, ATE1, PUF4, MTL1, GSC2, ERG25, ERG1, HGH1, YPP1, ADE3, PFK1, YAP1802,
ECM29, ERG11, DED81, YHR020W, RPN1, NCP1, LRP1, ARP1, PEX28, MTC6, OYE2, GND1, SCH9, BAT1, YHR214W-A, TMA108, COX5B, SEC24, CAB2, RNR3, ULP2, YIL028W, MSL1, YIR020C, YIR043C,
RCY1, ECM25, SWE1, JJJ2, IDS2, RNR2, LIA1, JSN1, BAT2, SAC1, UBA1, LOS1, PIR1, AAT1, GFA1, STB6, MAE1, SWD2, LAC1, MET14, RSC4, NAP1, TRM2, VPS501, BAS1,
ORC3, GAT3, MEU1, SNF7, SMF3, SHM2, LAM6, XDJ1, RKM5, RNH203, YLR179C, SAM1, ATG26, CRR1, MDM30, SIR3, NAB6, DUS1, SMA2, YOX1, TAF11, CDC5, HXT2, UBX4, MOT3,
ADH3, ADE17, ECM16, ALD2, PAI3, YMR196W, PFK2, FAA4, TPS3, NGL2, ADE4, ADH2, FET4, PHA2, PDR17, RIO2, KAR1, KRE33, YNL120C, DBP2, AQR1, NOP2, RCF2, RIB4, GPD2,
PSH1, YOL050C, YOR015W, HMS1, AKR2, ETT1, EFT1, SFL1, NOC2, RET1, DSC3, WTM1, RPT4, RRP36, ATF1, IQG1, NEW1, FRK1, GIP3, SYH1, PNG1, RQC2, RPA135, VMA13, NOT5,
FHL1, COG4, SGV1, SKI3, CDC24, PRM9, IMD1, ROX3, TOD6, PSY4, CHS2, AAC3, ALY2, SMC3

Microarray analysis - WT vs TF Deletion (indirect evidence; Pimentel 2014, PMID 24486411). Strain BY4742. Condition: Early log-phase cultures exposed to 2 mM of CoSO4 for 1 h. Yeast strains were grown in synthetic media (SC: 0.67% ammonium sulfate-yeast nitrogen base without amino acids [Difco], 2% glucose, supplemented with the appropriate selective amino acids) or SC lacking specific requirements (SD). Genes negatively regulated (179):
PHO5, ATG42, ADH5, RTC2, PGI1, SDS24, DAD3, ARO4, APE3, APA1, PDI1, GLK1, TVS1, SED4, YCR085W, RTN2, YDL187C, UGA3, YDL159W-A, PMT5, GPM2, GCV1, KRS1, HEM13, UBC13,
HSP42, CSN9, SND1, AHA1, HEM1, HSP78, EXG2, SUR2, PMT7, ARO10, IAT4, RPN9, PLM2, PSP1, EMI2, EUG1, DLD3, FRD1, GIM4, HEM14, MXR1, ARG56, MAG1, RPH1, MDJ1,
GSY1, STR3, TIP20, UGA1, GSC2, SCM4, FMP48, ERG25, GID10, YGR139W, BTN2, YGR164W, ERG1, RNR4, TNA1, YHL041W, AIM17, OSH7, ERG11, RRM3, NCP1, CRP1, MTC6, ATG7, OYE2,
GND1, YHR214W-A, CSS1, AXL2, NUP159, COX5B, FYV10, RNR3, YRB2, YIL055C, EGH1, YIR043C, YJL213W, OPT1, RCY1, FBP26, RNR2, CCT3, YJR015W, YJR096W, PMT4, BAT2, FRE2, NNR2, TGL1,
MYO3, YPK1, YKL107W, CWP1, VMA5, FBA1, LAC1, MET14, YSR3, PCK1, HSU1, SMF3, PUT1, RNH203, YLR177W, YLR179C, MAP1, MET17, PEX30, YLR374C, ECM7, RSC9, PGA3, HUG1, ADI1,
HXT2, HOF1, ARG7, ADH3, ADE17, GAT2, DFG5, FAA4, FET4, ERG24, SLA2, YTP1, DUG3, AQR1, YNL011C, SIS1, YNR014W, RCF2, AIF1, HPF1, FRE7, RIB4, NBA1, MET22, MAM3,
GPD2, CMK2, HMS1, AKR2, ETT1, TMC1, RCN2, WTM2, WTM1, VPH1, MCH5, ATF1, USV1, DAP1, GIP3, ALD6, MRX11, NCE102, SUE1, CUR1, FRT2, UIP3, DFP2, PRM9, IMD1,
RFT1, MNN2, FUR4, AAC3

Microarray analysis - WT vs TF Deletion (indirect evidence; Pimentel 2014, PMID 24486411). Strain BY4742. Condition: Yeast strains were grown in synthetic media (SC: 0.67% ammonium sulfate-yeast nitrogen base without amino acids [Difco], 2% glucose, supplemented with the appropriate selective amino acids) or SC lacking specific requirements (SD). Early log-phase cultures. Genes positively regulated (262):
SND3, MRPL36, IFA38, PEX32, SEC66, YBR206W, GPX2, RIB5, SHG1, MIC12, COS2, PEX34, EMC1, ATG22, RER1, MRPL32, RVS161, ADP1, MAK31, HTL1, YCR090C, HMRA2, SOR2, AIM6, GGC1,
ARF1, INH1, SFA1, CMR1, SRF1, YDL124W, EXP1, COX9, YDL032W, MRX9, RPN4, MIX14, RSM10, PST1, TGL2, YDR061W, FMP16, RUB1, CAB5, SPC19, CTA1, NSE3, DAD4, MRP1, YPQ2,
TRR1, BCS1, ARH1, LSM6, COI1, SHE9, PDR15, GPI17, TSA2, RPL27B, PEX29, KRE2, MZM1, SDH7, HSP31, AFG1, TIM9, GIM4, WBP1, SBH2, CHO1, TDA2, RPS8B, LSM5, YFL068W,
SNO3, SNZ3, CAF16, CMK1, QCR6, ERJ5, KEG1, YFR056C, TAD1, TAN1, YGL188C, PMR1, RPL28, USE1, NBP35, MF(ALPHA)2, LCL3, MNP1, ERV14, DST1, OCH1, PEX31, VPS62, NAT2, MRPS35,
YGR182C, SNG1, TRX2, RSM27, MRPL9, PEX21, BIO2, ARN1, NEM1, SOD2, ARG4, DDE1, SMF2, NOP10, PTC7, MSR1, ERP5, LSM12, IGO2, RPC10, MRPL6, AIM46, PPX1, RPS4B, YIL177C,
COA1, YIL141W, RPI1, MAM33, YIL067C, NRE1, YJL225C, ELO1, MNN11, ATP12, INO1, GSH1, LSB6, MRPL49, YJL012C-A, SYS1, OST1, TES1, MDE1, HIT1, SOD1, IBA57, YJR128W, MNS1, SOR1,
ASH1, STE3, ZRT3, MRP49, MRPL31, RCI50, YNK1, MFI2, ATP7, KAE1, MRS4, AIM29, IZH3, AAT2, RPL10, ICT1, MIM2, YLR108C, AHP1, ASP3-2, ASP3-3, UPS2, GSY2, CTS1, COQ11,
HRI1, MRPL15, TMA10, CIS1, DIC1, YML131W, PHO84, TSL1, ATP18, TSA1, YAP1, AIM34, CCS1, SDD2, YMR090W, MUB1, LAF1, YMR173W-A, GFD1, RSN1, YMR304C-A, YNL338W, COS1, SNO2, PRM1,
ATX1, MRPL17, MRX7, RPS3, PSD1, RPL42A, CBK1, YGP1, YNL134C, TOM22, MIC27, HHT2, KTR5, YNR021W, MRX15, AGA1, GRE2, SMF1, IZH4, ATP19, SDH5, DDR2, IZH2, YNG1, ATG40,
PDR5, DCS2, TUF1, ISU2, YOR289W, SPS4, RPS12, GPB1, FRE3, FIT2, FIT3, FEX2, CIN2, CHP1, RPL33A, ISU1, INA17, EEB1, PDR12, RPL43A, ROX1, RDS3, COB, ERP1, YBL109W,
RPL23A, PRX1, MRPL16, LSM2, HTA2, ECM15, RCR1, YRO2, PRP6, TAT1, COA3, BET4

RNA-seq - wt vs TF mutant (indirect evidence; Zhang 2016, PMID 26389527). Strain S288c. Condition: SD medium + Nourseothricin. Genes negatively regulated (404):
PHO3, GRS1, MAK5, SUP45, RPS6B, RPS9B, RPL21A, ENP1, CTP1, KRR1, SPB1, RPS14A, ELO2, PWP2, SSB1, FMP45, NOP6, NHP2, RTN2, RPL35A, RPL41A, SAS10, NOP14, RPL35B, RPL41B,
RPP1B, RPS16B, RPL13A, RPP1A, MRK1, RPL31A, SYO1, TSR1, LHP1, PRM7, DBP10, NOP1, YRB1, RPL4B, SES1, RPS11A, MRH1, MAK21, RRP8, RRP1, RLI1, ARX1, CCW22, ACL4, TRM82,
RVB1, RTN1, LYS4, SUR2, BFR2, ASP1, UTP4, FCF1, HXT7, HXT6, BCP1, RPP2B, EFT2, UTP5, HPT1, RPL12B, TIF35, RPS17B, UTP6, RPS18A, TSA2, RMT2, RPL27B, PUF6, SAM2,
GNP1, RPL12A, GDA1, CYC7, SNU13, RIP1, NOP16, PMI40, NUG1, TMA20, GCD11, CHO1, SAH1, FCY2, RPL34A, RPS24A, SER3, UTP7, RPS8B, KAP123, NSA2, RPS26B, MYG1, SEC53, RPL2A,
HXK2, RPS26A, COX4, ROK1, RPL9A, RPL1B, RPS2, PRP43, LSG1, SRM1, DBP3, RPL7A, OLE1, RPL24A, RPL30, RPS25A, RPL26B, FMP48, ERG25, YGR067C, RPL11B, NOP7, PPT1, UTP8, ENP2,
RPL24B, NSR1, TIF4631, RBG2, ELP2, RPS0A, YHB1, SPG1, SDA1, EFG1, PXR1, ZUO1, BIO2, RPL8A, RPS20, OTU2, PRS3, RPL27A, RPS27B, CIC1, SSZ1, SSF1, DYS1, GAR1, HXT4,
RPL42B, IMP3, NMD3, GND1, EGD2, RIX1, RPS4B, SUC2, RPL40A, RPL16A, RRT14, LYS12, THS1, RPS24B, EFM4, RPL34B, RPL2B, SQT1, ACO2, RPS14B, RPS22A, RPL17B, CIS3, RPA34, TIF2,
RPS21B, URA2, RNR2, MPP10, TDH2, LIA1, OPI3, RPL43B, URA8, ADO1, YJR115W, ILM1, RPS5, PMT4, RPS4A, URA1, FAS1, PRS1, RPL17A, EBP2, PIR1, LTV1, HAP4, UTP11, CWP2,
TEF4, FBA1, TMA19, MAK11, MRT4, RPL14A, GCN3, TRM2, RPS21A, TIF1, RPF2, RPL40B, RPL8B, RIX7, DRS1, NOC3, CMS1, RLP24, MEU1, PDC1, RPS0B, ERG3, FYV7, RPL10, EMP70,
REA1, DIP2, STM1, RPS31, DPH5, CBF5, RPL37A, EMG1, PWP1, NOP56, UTP13, YEF3, DBP9, RPS30A, GSP1, ATP14, RPL38, RPP0, RPL26A, ELO3, RPS29A, DUS3, RPL31B, UTP21, INA1,
IMD3, RPS1A, RPL6B, FPR4, URA5, SEC65, UTP14, RPL6A, RPS1B, IMD4, CYB2, RPS18B, RPS17A, APT1, HXT2, ERB1, ISF1, SPG4, ECM16, RRB1, RPL13B, RPS16A, NDE1, TIF34, RPL36A,
YMR206W, GUA1, RRP5, RPS10B, YHM2, RPL20A, FAA4, TIF11, HAS1, GAS1, KRI1, RPS19B, RPL18B, GIS2, RPA49, SSB2, RIO2, IPI3, RPS3, NOP13, RPL42A, AAH1, FPR1, KRE33, DBP2,
NOP15, RPS7B, RPL16B, GCD10, NOP2, YIP3, HHF2, RLP7, ACC1, EGO4, NOG2, ESF2, PEX11, NOP8, CDC33, RPL25, TRM11, RPS19A, RPL18A, ADH1, BRX1, NOP12, RPS15, RPP2A, UTP23,
SFM1, DBP5, RPL3, RKI1, RPS7A, RAS1, EFT1, PNO1, RPS28A, GLN4, HEM15, RPS30B, NOC2, RPB10, MGE1, RPL33B, PUS7, TMA16, YTM1, RPS10A, RRS1, YOR309C, NOP58, RPL20B, RPA43,
RPA190, RPS12, GDH1, DIM1, FAS2, RPL1A, BMS1, NIP7, AIM44, HHO1, NAN1, NOG1, RPS6A, ELP3, RPL21B, NOP4, EGD1, RRP12, RPA135, TIF6, TIF5, SPE3, TEF1, RPL11A, RPC40,
MRD1, RPS23B, RRP15, TIF3, BDH2, RBG1, FUN12, MAK16, RPL32, RPL23A, RPS8A, URA7, HEK2, YBL028C, RPL19B, NCL1, ACH1, UTP20, CDS1, RPL4A, RPS11B, TRM7, MIS1, RPL19A, SCP160,
MTR4, HCA4, LYS20, COX26

RNA-seq - wt vs TF mutant (indirect evidence; Zhang 2016, PMID 26389527). Strain S288c. Condition: SD medium + t-BHP. Genes positively regulated (241):
FES1, YSA1, CCZ1, ADH5, RTC2, AMN1, COS111, MAL31, PEX34, HIS4, YCL021W-A, HSP30, YCR023C, KIN82, HMRA1, YCR099C, EMA35, GGC1, UGX2, CRD1, NDE2, MCH1, LYS14, FMP16, RAD55,
AFR1, TVP15, YDR124W, YDR133C, HOM2, HSP42, HTA1, DON1, MTH1, TRP4, APA2, CAB1, IRC4, GLC3, FAA2, GPA2, YAT2, MIG3, GLN3, PIC2, ICL1, RRT13, ARG56, ALD5, YER079W,
MET6, DSE1, SPI1, GRX4, TMT1, ECM32, TOG1, CAF16, GYP8, GSY1, IGD1, HXK1, HFM1, COG1, POX1, MND1, LYS5, PEX14, MET13, ARO5, PKP2, RIM8, MIG1, LEU1, YGR050C,
CTT1, TPC1, BTN2, ECL1, RTS3, ZPR1, PEX21, MPC3, MAL13, MAL11, RIM101, AIM17, DUR3, GPA1, STP2, ARG4, PAN5, RTC3, CIA2, MPC2, YHR210C, RPI1, SDP1, COX5B, PCL7,
PIG2, PKP1, EMA17, EST3, IST3, YIR016W, DAL7, PEX2, CPS1, PIR5, ROQ1, YAK1, MHO1, HUL4, CPA2, PXP2, STR2, PGU1, TRP3, PXA2, YKL033W-A, IRS4, GLG1, DRE2, YKR075C,
UBP11, SIR1, HSP104, YLR108C, ZRT2, GID11, YLR152C, SHH4, YLR177W, TFS1, SYM1, YLR252W, GSY2, PDR8, TMA10, DIC1, RIF2, CAT2, EIS1, AAC1, KAR5, ALD3, DDR48, YMR173W-A, RGM1,
RAD14, TAF9, YMR265C, URA10, TDA1, YMR320W, SNO4, DAL82, SKP2, ZWF1, NAR1, LAP3, YNL195C, YNL194C, MDG1, MPF1, YNL134C, NRK1, LEU4, MIC27, NIS1, SIS1, ATO2, PPG1, BIO3,
YOL153C, ARG8, INO4, YOL107W, MET22, ARG1, RRT8, OPI10, TIR2, YOR019W, RSB1, YOR062C, CRC1, RGS2, ORT1, DCI1, PEX27, RCN2, ODC2, ISU2, MCP1, TPO4, YOR292C, MBF1, YOR302W,
CPA1, ALD4, YOR392W, SAM3, KAR9, ATG41, YPL247C, CIN2, MIY2, POS5, UIP4, MRX4, ISU1, SGF11, LSP1, ULA1, HAL1, RGC1, NCE102, GPH1, GDB1, HRA1, FRT2, YBL029C-A, TIP1,
BAP2, HSP26, ARG3, UBX6, YGR109W-B, SNR11, YJL113W, DPA10, MIN3, CMC4, AMK1, YOL103W-B, SPO24, AAP1, YGR161W-C, YNCO0019W

RNA-seq - wt vs TF mutant (indirect evidence; Zhang 2016, PMID 26389527). Strain S288c. Condition: SD medium + t-BHP. Genes negatively regulated (181):
SND3, SMY2, AAG1, ALG7, DUG2, PDI1, SRO9, BUD23, RSA4, DLD1, CDC9, RPC53, CCT4, CYK3, DUN1, GET3, PMT1, HEM12, TPI1, SED1, MKC7, SUP35, ADK1, NPL3, SPP41,
RPL37B, SMT3, RAD23, MIT1, YPT31, VHR2, RNR1, RAD51, PAB1, BCK2, BMH1, TUB2, BUD27, FRS2, ADE57, TOS3, NSA1, CGR1, ERG4, PMA1, ACB1, SCM4, UTP22, CRH1, ENO1,
SCW4, RPL14B, ERG11, BCD1, NCP1, INM1, ENO2, CRG1, FKH1, UTP25, GPP1, URM1, SEC11, YVH1, PFD1, LSM1, ALB1, RPE1, UTP10, MEF2, PHS1, CCT3, NOP9, MET3, TMA22,
NPA3, BUD4, YJR124C, MCD4, PIR3, YKL153W, GPM1, CWP1, RRP14, PSG1, LHS1, DCW1, AUR1, RPC37, SHB17, TRZ1, SRP40, YEH1, SOF1, POM34, RPL15A, BUD20, CDC45, PUT1, YKE2,
SEC13, TMA7, RPS28B, FKS1, SEC61, CCW14, AFG2, PGA3, FPR3, PIF1, HUG1, ERV25, SPT5, ERG6, BUD22, PDS5, SEC14, UTP15, SCJ1, DFG5, TRM732, TMA23, NIP1, PUS4, CRS1,
BNI5, YGP1, RPC31, IMP4, FKH2, AQR1, EFM6, PYP1, RPC34, TIM23, RCF2, MRPL50, ZNG1, ITR2, GAS5, TAT2, RPB11, TMA46, ECM3, RPO31, SLK19, RFC1, KIN4, SEC63, CAF20,
PLP2, RRP36, MCH5, PMT3, KEL3, NEW1, RKM1, TYW1, RPL7B, CAR1, ERG10, RRP9, DPM1, FLC2, CLN3, CDC19, LTE1, PMT2, EFB1, ERP1, YBL081W, AST1, PET9, FUR4, OLA1,
YRO2, ECM33, RPG1, UTP18, YLR264C-A, SNR44

RNA-seq - wt vs TF mutant (indirect evidence; Zhang 2016, PMID 26389527). Strain S288c. Condition: SD medium + t-BHP + MMS. Genes positively regulated (171):
TKL2, TPS1, AGP2, YBR138C, ATG42, SSE2, SDS24, HAB1, AAD4, GLT1, MSH5, LDB17, RAM1, DAD1, MLG1, TPS2, GIS1, SWI5, CTH1, SDH4, CAB5, COX20, VHS1, TRR1, CTS2,
PPM1, PLM2, GRX2, EMI2, QCR7, YEL073C, YEL068C, YEF1, YEL025C, ERG28, ICP55, YER188W, AQY3, ZNF1, YFL051C, HSP12, YPI1, CMK1, DUG1, RMR1, SAP4, SUT1, TOS8, MIY3, PNC1,
STF2, ERV1, RME1, ROM1, PIL1, DBF2, YGR130C, GTO1, CBP4, XKS1, TDA10, LSC2, SOL4, GND2, DFP4, GUT1, RIM4, GRE3, AIM18, CSS1, OM45, AYR1, QDR1, AIM19, FLO11,
YPS6, MLO127, YJR096W, SOD1, NNR2, MCR1, SDH1, SDH3, RCI50, PGM1, APE1, YKL091C, CUE2, OSI1, MSN4, UGP1, GPX1, FOX2, MRS4, CCP1, ECM4, SDH2, VPS13, PER33, AHP1,
SRN2, COQ11, ACO1, UBC12, NGK1, MSC1, TSL1, RPM2, TEM1, SUR7, YMR090W, PGM2, ICY1, YMR196W, MGL2, GAD1, HOR7, TPS3, YMR262W, RRN9, CAT8, GOR1, NNR1, YNL046W, LAP2,
IDH1, PBI2, CIT1, SOL1, HPF1, SKM1, IZH4, LDS2, CRS5, CYT1, GCY1, CAT5, IDH2, PNS1, DCS2, GAC1, YOR186W, STE4, WTM1, SRL1, DSE3, FAA1, ATF1, PHR1, USV1,
RNY1, ALD6, LEE1, YPR015C, CSR2, UBA3, NCA2, OPT2, PRX1, COQ1, RFS1, NRG2, IKS1, YAR009C, YDR365W-B, GIP2, YPR158C-D, COA2, YDR261C-D, YDR261W-B, YOR192C-B

RNA-seq - wt vs TF mutant (indirect evidence; Zhang 2016, PMID 26389527). Strain S288c. Condition: SD medium + Nourseothricin. Genes positively regulated (124):
YSW1, GPX2, RIB5, SUL1, FRM2, YCR018C-A, FIG2, RDS1, AAD3, LRG1, UGA3, IDP1, RTK1, RPN4, SWF1, HSP78, CCC2, COI1, SNX41, HSP31, YDR541C, PHM8, ACA1, HOM3, FCY22,
SSA4, PMD1, PUG1, RGD2, STE2, MDJ1, MET10, ATG1, YGR035C, YGR051C, CLD1, SNG1, YHI9, YHR033W, YHR054C, PCL5, TRA1, YHR140W, YIL165C, NIT1, YIL163C, HIS5, VHR1, CFD1, DAL3,
YJL213W, FAR1, BNA1, TAH11, JHD2, YJR146W, HMS2, YJR149W, STE6, DGR2, YSR3, BAS1, GTT2, YLL056C, NFG1, ALT1, SUL2, YLR112W, ATG38, GAS2, YML131W, ATR1, ARG7, ILV2, GCV2,
YMR321C, MET2, ESBP6, APJ1, MTQ1, LST8, BIO5, YNR068C, BSC5, BDS1, GRE2, MCH4, WSC3, SPO21, IRA2, AUS1, THI72, HIS3, MUM3, TEA1, YOR343C, PIP2, YOR365C, YPL264C, EEB1,
PMA2, YMC1, DBF20, MET16, AQY1, SNR82, DRS2, FLR1, YBR012C, GIP1, FMP23, SIP4, YDR170W-A, SNR17A, YJR027W, SNR14, YLR227W-B, SNR35, YHR214C-B, YNL054W-B, YNCF0011C, RPR1, SCR1, SRG1

RNA-seq - wt vs TF mutant (indirect evidence; Zhang 2016, PMID 26389527). Strain S288c. Condition: SD medium + t-BHP + MMS. Genes negatively regulated (136):
TBS1, CNS1, UMP1, REI1, PCA1, RBP95, CWC2, YDL009C, FAL1, DPB4, GIR2, ATC1, UME6, PRO1, RPT3, SXM1, HKR1, SLF1, SIT1, POL5, FMP52, YER034W, ARB1, TPA1, LCP5,
RRT5, SUA5, YGK1, YGR054W, YGR079W, GCD2, PDC6, CBF2, ARN2, ECM29, RRP3, IPI1, RPC10, DBP8, FMO1, UTP9, SKN7, BNR1, SHQ1, AIR1, SYG1, MET30, SSM4, FAF1, BUD19,
DAS1, SAP185, MRX12, URB2, RPA12, BNA2, TPK3, RPT1, ABF1, DHR2, MAE1, URB1, SPA2, PPR1, FCF2, FRS1, NCW2, YLR198C, HMX1, IFH1, SGD1, GRX8, GAG1, TSR2, PHO84,
DAT1, UFO1, YML082W, DUS1, OGG1, RRN11, YML018C, MIX17, RCH1, RTP1, YMR193C-A, TAF7, RNT1, CUS1, YMR294W-A, GSR1, ADE4, PSE1, UPA2, EMW1, YNL303W, UBP10, CBK1, CUZ1, NMA111,
RPC19, PMS1, FAP1, DOM34, ARE2, DBP6, TRM13, TRM10, PSH1, TSR4, DIS3, ESC8, RCL1, RRP6, RAT1, NOB1, BUD21, NUP1, RET1, GCD1, GDS1, PRT1, FIT3, RTT10, NOP53,
GDE1, ELP4, MOT1, YLH47, NOC4, FUN30, CYS3, YBL071C, TOD6, HMT1, YKL068W-A

RNA-seq - wt vs TF mutant (indirect evidence; Zhang 2016, PMID 26389527). Strain S288c. Condition: SD medium. Genes positively regulated (74):
MAL33, CHA1, KAR4, FUS1, HBN1, YCR102C, PRR2, GCV1, VPS41, AHA1, YDR215C, ADR1, ARO10, MFA1, ZRT1, AGA2, NOP19, STE12, RPF1, ARO9, PRM5, BAR1, ASG7, BAT2, RSM22,
DBP7, MTD1, YCT1, SSA2, SHM2, CPR6, ATG39, ADE13, SST2, YLR460C, ERO1, CTF13, SNO1, SNZ1, ADE17, HSC82, FUS2, ADH2, HCH1, PRM1, JJJ1, MFA2, YDJ1, AGA1, AIF1,
ZPS1, YOL118C, NDJ1, SGT2, STI1, HSP82, OYE3, SSE1, SRL4, PDH1, CUR1, BDH1, GCV3, SSA1, ADE1, YAT1, ECM13, FUS3, TEC1, KAR2, SNR19, YNL284C-B, SUP17, YNCG0032W

RNA-seq - wt vs TF mutant (indirect evidence; Zhang 2016, PMID 26389527). Strain S288c. Condition: SD medium. Genes negatively regulated (40):
AGP1, TRP1, HEM13, BAP3, PST1, RPS13, UTR2, MNN1, RPL22B, MUP1, VHT1, CLB1, TPO2, MGA1, TNA1, WSC4, INO1, ANB1, RPS22B, PLB2, ASC1, GAS3, FET4, COS1, MEP2,
RPL9B, LYS9, YNR066C, SFG1, RPL5, RPS9A, PDR12, CIP1, CLB2, TDA6, HTA2, HTB2, CHS2, TDH1, YER053C-A

Microarray analysis - wt vs TF mutant (indirect evidence; da Silva 2018, PMID 30025855). Strain BY4741. Condition: YPD + 2 mM arsenic. Genes positively regulated (120):
GPX2, FRM2, NFS1, YCP4, YCR102C, PAU3, ADH7, RDS1, AAD3, AAD4, SFA1, FAP7, YFH1, RPN4, PST2, CTA1, YDR338C, TRR1, YPR1, ARO80, TSA2, GRX2, SIT1, AFG1, TPA1,
TOG1, AAD6, AGX1, FZF1, SUT1, NBP35, ERV1, KSS1, PPT1, TRX2, RTA1, YHB1, GND2, ARN1, SOD2, UBA4, CTR2, OYE2, GND1, CBR1, CFD1, GZF3, GSH1, RNR2, GEF1,
CYC1, OSM1, LIA1, SOD1, HMS2, FRE2, APE2, YKL107W, AAT1, CYT2, SRX1, OSI1, YKL070W, NFU1, OAF3, CCP1, ECM4, GTT2, YLL056C, YLL054C, FRE6, FRE8, FRE1, CCC1, PDR8,
ECM38, CIS1, CNA1, YLR460C, YML131W, ATR1, AIM33, ALO1, WAR1, GAL80, TSA1, ERG5, SOK2, ARA2, YMR084W, YMR085W, MMT1, ADH6, NAR1, YNL134C, PPG1, AIF1, GRE2, GSH2, YAP7,
CIN5, YRR1, YRM1, ISU2, PIP2, ALD4, AFT2, PPQ1, OYE3, GLR1, ALD6, GRX5, HAA1, TAH18, ISA2, SUA7, YPR127W, PRX1, FLR1, ZTA1
